Left side:
- a ubiquinone: POLYMER:9565; formula C9H10O4(C5H8)n, charge (0)(0)n; polymer of CHEBI:16389
- D-alanine [D-alanine zwitterion]: CHEBI:57416; formula C3H7NO2, charge 0; SMILES C[C@@H]([NH3+])C(=O)[O-]
- H2O [water]: CHEBI:15377; formula H2O, charge 0; SMILES O
Right side:
- a ubiquinol: POLYMER:9566; formula C9H12O4(C5H8)n, charge (0)(0)n; polymer of CHEBI:17976
- pyruvate: CHEBI:15361; formula C3H3O3, charge -1; SMILES CC(=O)C(=O)[O-]
- NH4(+) [ammonium]: CHEBI:28938; formula H4N, charge 1; SMILES [NH4+]
Status: approved, chemically balanced.

Literature: PMID:6102989

These participants make up RHEA:30091: a ubiquinone + D-alanine + H2O = a ubiquinol + pyruvate + NH4(+)
Gene Ontology function: GO:0008718 D-amino-acid dehydrogenase activity
Cross-references: EcoCyc DALADEHYDROG-RXN; MetaCyc DALADEHYDROG-RXN
Specific form of: D-alanine + A + H2O = pyruvate + AH2 + NH4(+) (RHEA:55948)
